Reaction: NADP+ + Isocitrate <-> H+ + NADPH + CO2 + 2-Oxoglutarate (SABIO-RK) (part 2 of 4)

Oryctolagus cuniculus: isocitrate dehydrogenase (NADP+) (EC 1.1.1.42), IDH1 (G1SI20). Source: Isocitrate metabolism in normal and glucose-6-phosphate dehydrogenase deficient red cells (PMID 4429550).
  NADP+ + Isocitrate => CO2 + NADPH + 2-Oxoglutarate + H+; tissue erythrocyte; pH 7.6; Km(NADP+) 0.00028 M, concentration(NADP+) 0.0009 M, concentration(Isocitrate) 0.0033 M, Km(Isocitrate) 0.00035 M
Pisum sativum: isocitrate dehydrogenase (NADP+) (EC 1.1.1.42), Q6R6M7. Source: Regulation of NAD- and NADP-dependent isocitrate dehydrogenases by reduction levels of pyridine nucleotides in mitochondria and cytosol of pea leaves (PMID 14507432).
  Isocitrate + NADP+ => H+ + NADPH + 2-Oxoglutarate + CO2; tissue leaf; inhibited by NADH; rate law Competitive inhibition; pH 8; Ki(NADH) 6e-05 M, concentration(NADP+) 0.0001 M, concentration(Isocitrate) 0.002 M
  NADP+ + Isocitrate => NADPH + CO2 + 2-Oxoglutarate + H+; tissue leaf; rate law Competitive product inhibition; pH 8; Km(NADP+) 3e-06 M, Km(Isocitrate) 4e-06 M, concentration(Isocitrate) 0.002 M, concentration(NADP+) 0.0001 M, Ki(NADPH) 5e-06 M
  H+ + 2-Oxoglutarate + NADPH + CO2 => Isocitrate + NADP+; tissue leaf; rate law Competitive product inhibition; pH 7; Ki(Isocitrate) 5e-06 M, concentration(NADPH) 0.00015 M, concentration(CO2) 0.005 M, Ki(NADP+) 6e-06 M, Km(NADPH) 9e-06 M, concentration(2-Oxoglutarate) 0.001 M, Km(CO2) 5e-05 M, Km(2-Oxoglutarate) 1.7e-05 M
  NADP+ + Isocitrate => 2-Oxoglutarate + H+ + NADPH + CO2; tissue leaf; inhibited by NADH; rate law Competitive inhibition; pH 8; Ki(NADH) 8e-05 M, concentration(NADP+) 0.0001 M, concentration(Isocitrate) 0.002 M
  NADP+ + Isocitrate => H+ + NADPH + 2-Oxoglutarate + CO2; tissue leaf; rate law Competitive product inhibition; pH 8; Ki(NADPH) 7e-06 M, concentration(NADP+) 0.0001 M, Km(NADP+) 4e-06 M, concentration(Isocitrate) 0.002 M, Km(Isocitrate) 6e-06 M
  NADPH + 2-Oxoglutarate + CO2 + H+ => Isocitrate + NADP+; tissue leaf; rate law Competitive product inhibition; pH 7; Ki(NADP+) 2.1e-05 M, Km(NADPH) 2.4e-05 M, concentration(CO2) 0.005 M, Km(2-Oxoglutarate) 2.6e-05 M, concentration(2-Oxoglutarate) 0.001 M, concentration(NADPH) 0.00015 M, Ki(Isocitrate) 1.2e-05 M, Km(CO2) 0.0004 M
Plasmodium falciparum: isocitrate dehydrogenase (NADP+) (EC 1.1.1.42).
  NADP+ + Isocitrate => CO2 + NADPH + 2-Oxoglutarate + H+; rate law Michaelis-Menten; recombinant; pH 8, 30 °C; concentration(Isocitrate) 2e-06 to 0.004 M, concentration(NADP+) 0.002 M, Km(Isocitrate) 4e-05 ± 8e-06 M, specific enz. activity 0.0027 ± 0.0003667 katal g^-1, concentration(Mg2+) 0.005 M, kcat 138 s^-1
Plasmodium falciparum: isocitrate dehydrogenase (NADP+) (EC 1.1.1.42), PF3D7_1345700 (Q8I6T2). Source: Isocitrate dehydrogenase of Plasmodium falciparum (PMID 12694190).
  NADP+ + Isocitrate => CO2 + NADPH + H+ + 2-Oxoglutarate; cofactor Mg2+; rate law Michaelis-Menten; recombinant; pH 8, 30 °C; concentration(Mg2+) 0.005 M, kcat 138 s^-1, Km(NADP+) 9e-05 ± 8e-06 M, concentration(Isocitrate) 0.004 M, specific enz. activity 0.0027 ± 0.0003667 katal g^-1, concentration(NADP+) 2e-06 to 0.002 M
  Isocitrate + NADP+ => 2-Oxoglutarate + NADPH + H+ + CO2; cofactor Mg2+; rate law Michaelis-Menten; recombinant; pH 8, 30 °C; Km(Mg2+) 1.3e-05 ± 1e-06 M, concentration(NADP+) 0.002 M, concentration(Isocitrate) 0.004 M, specific enz. activity 0.0027 ± 0.0003667 katal g^-1, kcat 138 s^-1, concentration(Mg2+) 4e-06 to 0.00015 M
  NADP+ + Isocitrate => 2-Oxoglutarate + CO2 + H+ + NADPH; cofactor Mn2+; rate law Michaelis-Menten; recombinant; pH 8, 30 °C; concentration(Mn2+) 4e-06 to 0.00015 M, concentration(Isocitrate) 0.004 M, Km(Mn2+) 2.1e-05 ± 2e-06 M, kcat 138 s^-1, concentration(NADP+) 0.002 M, specific enz. activity 0.0027 ± 0.0003667 katal g^-1
Rattus norvegicus: isocitrate dehydrogenase (NADP+) (EC 1.1.1.42), Idh2 (P56574). Source: Control of the NADPH supply and GSH recycling for oxidative stress management in hepatoma and liver mitochondria (PMID 30053395).
  Isocitrate + NADP+ => CO2 + 2-Oxoglutarate + NADPH + H+; tissue AS-30D; cofactor Mg2+; rate law Michaelis-Menten; 37 °C; Vmax 1.637e-05 ± 6.667e-06 katal g^-1, concentration(unknown compound) 0.03 to 0.045 mg/ml, concentration(Mg2+) 0.0008 M, Km(Isocitrate) 2.8e-05 ± 7e-06 M, concentration(NADP+) 0.0006 M, concentration(Isocitrate) 1e-05 to 0.0001 M
  NADP+ + Isocitrate => H+ + 2-Oxoglutarate + CO2 + NADPH; tissue AS-30D; cofactor Mg2+; rate law Michaelis-Menten; 37 °C; Vmax 1.637e-05 ± 6.667e-06 katal g^-1, concentration(Isocitrate) 0.0003 to 0.0005 M, Km(NADP+) 2.5e-05 ± 1.1e-05 M, concentration(Mg2+) 0.0008 M, concentration(NADP+) 1e-05 to 0.00015 M, concentration(unknown compound) 0.03 to 0.045 mg/ml
  Isocitrate + NADP+ => H+ + CO2 + 2-Oxoglutarate + NADPH; tissue AS-30D; cofactor Mg2+; rate law Competitive product inhibition; 37 °C; concentration(unknown compound) 0.03 to 0.045 mg/ml, Ki(2-Oxoglutarate) 0.00065 ± 0.000207 M, concentration(2-Oxoglutarate) 0.0003 to 0.006 M, concentration(Mg2+) 0.0008 M
  NADP+ + Isocitrate => H+ + CO2 + 2-Oxoglutarate + NADPH; tissue AS-30D; inhibited by Reduced glutathione; cofactor Mg2+; rate law Competitive inhibition; 37 °C; concentration(Reduced glutathione) 0.006 to 0.016 M, Ki(Reduced glutathione) 0.0155 M, concentration(unknown compound) 0.03 to 0.045 mg/ml, concentration(Mg2+) 0.0008 M
  NADP+ + Isocitrate => CO2 + NADPH + 2-Oxoglutarate + H+; tissue AS-30D; cofactor Mg2+; rate law Competitive product inhibition; 37 °C; Ki(NADPH) 1.4e-05 ± 6e-06 M, concentration(Mg2+) 0.0008 M, concentration(unknown compound) 0.03 to 0.045 mg/ml
  NADP+ + Isocitrate => H+ + CO2 + 2-Oxoglutarate + NADPH; tissue liver; cofactor Mg2+; rate law Michaelis-Menten; 37 °C; concentration(NADP+) 0.0006 M, concentration(Mg2+) 0.0008 M, concentration(unknown compound) 0.1 to 0.15 mg/ml, Km(Isocitrate) 3.1e-05 ± 1e-05 M, concentration(Isocitrate) 1e-05 to 0.0001 M, Vmax 2.267e-06 ± 7.167e-07 katal g^-1
  NADP+ + Isocitrate => NADPH + CO2 + H+ + 2-Oxoglutarate; tissue liver; cofactor Mg2+; rate law Michaelis-Menten; 37 °C; concentration(Mg2+) 0.0008 M, Km(NADP+) 1.74e-05 ± 3e-06 M, Vmax 2.267e-06 ± 7.167e-07 katal g^-1, concentration(unknown compound) 0.1 to 0.15 mg/ml, concentration(Isocitrate) 0.0003 to 0.0005 M, concentration(NADP+) 1e-05 to 0.00015 M
  NADP+ + Isocitrate => NADPH + 2-Oxoglutarate + CO2 + H+; tissue liver; cofactor Mg2+; rate law Competitive product inhibition; 37 °C; Ki(NADPH) 1.47e-05 ± 9e-06 M, concentration(Mg2+) 0.0008 M, concentration(unknown compound) 0.1 to 0.15 mg/ml
  Isocitrate + NADP+ => NADPH + CO2 + H+ + 2-Oxoglutarate; tissue liver; cofactor Mg2+; rate law Competitive product inhibition; 37 °C; concentration(2-Oxoglutarate) 0.0003 to 0.006 M, Ki(2-Oxoglutarate) 0.000783 ± 0.000348 M, concentration(Mg2+) 0.0008 M, concentration(unknown compound) 0.1 to 0.15 mg/ml
  Isocitrate + NADP+ => NADPH + H+ + 2-Oxoglutarate + CO2; tissue liver; inhibited by Reduced glutathione; cofactor Mg2+; rate law Competitive inhibition; 37 °C; concentration(Mg2+) 0.0008 M, concentration(unknown compound) 0.1 to 0.15 mg/ml, Ki(Reduced glutathione) 0.0236 M
  Isocitrate + NADP+ => CO2 + H+ + 2-Oxoglutarate + NADPH; tissue heart; cofactor Mg2+; rate law Michaelis-Menten; 37 °C; Km(Isocitrate) 3.5e-05 ± 2e-06 M, concentration(Mg2+) 0.0008 M, concentration(unknown compound) 0.005 to 0.016 mg/ml, Vmax 4.592e-05 ± 1.43e-05 katal g^-1, concentration(Isocitrate) 1e-05 to 0.0001 M, concentration(NADP+) 0.0006 M
  Isocitrate + NADP+ => NADPH + H+ + 2-Oxoglutarate + CO2; tissue heart; cofactor Mg2+; rate law Michaelis-Menten; 37 °C; Km(NADP+) 1.5e-05 ± 4e-06 M, concentration(Mg2+) 0.0008 M, concentration(NADP+) 1e-05 to 0.00015 M, Vmax 4.592e-05 ± 1.43e-05 katal g^-1, concentration(unknown compound) 0.005 to 0.016 mg/ml, concentration(Isocitrate) 0.0003 to 0.0005 M
  Isocitrate + NADP+ => 2-Oxoglutarate + NADPH + H+ + CO2; tissue heart; cofactor Mg2+; rate law Competitive product inhibition; 37 °C; concentration(unknown compound) 0.005 to 0.016 mg/ml, concentration(Mg2+) 0.0008 M, Ki(2-Oxoglutarate) 0.000897 ± 0.000107 M, concentration(2-Oxoglutarate) 0.0003 to 0.006 M
  NADP+ + Isocitrate => H+ + 2-Oxoglutarate + NADPH + CO2; tissue heart; inhibited by Reduced glutathione; cofactor Mg2+; rate law Competitive inhibition; 37 °C; concentration(Mg2+) 0.0008 M, Ki(Reduced glutathione) 0.0223 M, concentration(unknown compound) 0.005 to 0.016 mg/ml
  NADP+ + Isocitrate => CO2 + H+ + 2-Oxoglutarate + NADPH; tissue heart; cofactor Mg2+; rate law Competitive product inhibition; 37 °C; concentration(Mg2+) 0.0008 M, concentration(unknown compound) 0.005 to 0.016 mg/ml, Ki(NADPH) 2.35e-05 M
Rattus rattus: isocitrate dehydrogenase (NADP+) (EC 1.1.1.42), Idh1 (P41562). Source: Regulation of 2-oxoglutarate metabolism in rat liver by NADP-isocitrate dehydrogenase and aspartate aminotransferase (PMID 16489927).
  NADP+ + Isocitrate => H+ + NADPH + CO2 + 2-Oxoglutarate; tissue liver; cofactor Mn2+; pH 7.8, 25 °C; concentration(Mn2+) 0.002 M, concentration(Isocitrate) 0 to 0.0015 M, concentration(NADP+) 0.0003 M, Km(Isocitrate) 0.00012 ± 3e-06 M
  NADP+ + Isocitrate => H+ + CO2 + NADPH + 2-Oxoglutarate; tissue liver; cofactor Mn2+; pH 7.8, 25 °C; concentration(NADP+) 0.0003 M, concentration(Isocitrate) 0.0015 M, Km(Mn2+) 0.00043 ± 1.6e-05 M, concentration(Mn2+) 0 to 0.002 M
  Isocitrate + NADP+ => H+ + 2-Oxoglutarate + CO2 + NADPH; tissue liver; cofactor Mg2+; pH 7.8, 25 °C; concentration(NADP+) 0.0003 M, Km(Mg2+) 0.0005 ± 1.3e-05 M, concentration(Mg2+) 0 to 0.002 M, concentration(Isocitrate) 0.0015 M
  NADP+ + Isocitrate => 2-Oxoglutarate + H+ + NADPH + CO2; tissue liver; cofactor Mn2+; pH 7.8, 25 °C; concentration(Mn2+) 0.002 M, concentration(Isocitrate) 0.0015 M, Km(NADP+) 0.00015 ± 6e-06 M, concentration(NADP+) 0 to 0.0003 M
  Isocitrate + NADP+ => NADPH + H+ + CO2 + 2-Oxoglutarate; tissue liver; activated by L-Glutamate; cofactor Mn2+; rate law Activation; pH 7.8, 25 °C; concentration(NADP+) 0 to 0.0003 M, concentration(Mn2+) 0.002 M, Activation constant(L-Glutamate) 0.00028 ± 1e-05 M, concentration(Isocitrate) 0 to 0.0015 M
  NADP+ + Isocitrate => 2-Oxoglutarate + NADPH + CO2 + H+; tissue liver; activated by L-Glutamine; cofactor Mn2+; rate law Activation; pH 7.8, 25 °C; concentration(NADP+) 0 to 0.0003 M, Activation constant(L-Glutamine) 0.00011 ± 3e-06 M, concentration(Mn2+) 0.002 M, concentration(Isocitrate) 0 to 0.0015 M
  NADP+ + Isocitrate => 2-Oxoglutarate + H+ + NADPH + CO2; tissue liver; activated by L-Aspartate; cofactor Mn2+; rate law Activation; pH 7.8, 25 °C; Activation constant(L-Aspartate) 0.00142 ± 7e-05 M, concentration(Isocitrate) 0 to 0.0015 M, concentration(Mn2+) 0.002 M, concentration(NADP+) 0 to 0.0003 M
  NADP+ + Isocitrate => H+ + NADPH + CO2 + 2-Oxoglutarate; tissue liver; cofactor Mn2+; rate law Competitive product inhibition; pH 7.8, 25 °C; concentration(Mn2+) 0.002 M, concentration(NADP+) 0 to 0.0003 M, concentration(Isocitrate) 0 to 0.0015 M, Ki(2-Oxoglutarate) 0.00025 ± 9e-06 M
  Isocitrate + NADP+ => 2-Oxoglutarate + CO2 + H+ + NADPH; tissue liver; inhibited by Succinate; cofactor Mn2+; rate law Competitive inhibition; pH 7.8, 25 °C; concentration(Isocitrate) 0 to 0.0015 M, concentration(Mn2+) 0.002 M, Ki(Succinate) 0.00048 ± 1.2e-05 M, concentration(NADP+) 0 to 0.0003 M
  Isocitrate + NADP+ => NADPH + H+ + 2-Oxoglutarate + CO2; tissue liver; inhibited by Oxaloacetate; cofactor Mn2+; rate law Competitive inhibition; pH 7.8, 25 °C; Ki(Oxaloacetate) 0.00172 ± 5.5e-05 M, concentration(Isocitrate) 0 to 0.0015 M, concentration(NADP+) 0 to 0.0003 M, concentration(Mn2+) 0.002 M
  Isocitrate + NADP+ => NADPH + 2-Oxoglutarate + CO2 + H+; tissue liver; inhibited by cis-Aconitate; cofactor Mn2+; rate law Competitive inhibition; pH 7.8, 25 °C; Ki(cis-Aconitate) 0.0018 ± 6.7e-05 M, concentration(Isocitrate) 0 to 0.0015 M, concentration(NADP+) 0 to 0.0003 M, concentration(Mn2+) 0.002 M
  NADP+ + Isocitrate => CO2 + NADPH + H+ + 2-Oxoglutarate; tissue liver; inhibited by trans-Aconitate; cofactor Mn2+; rate law Competitive inhibition; pH 7.8, 25 °C; concentration(NADP+) 0 to 0.0003 M, concentration(Mn2+) 0.002 M, concentration(Isocitrate) 0 to 0.0015 M, Ki(trans-Aconitate) 0.0022 ± 9.5e-05 M
  Isocitrate + NADP+ => CO2 + H+ + 2-Oxoglutarate + NADPH; tissue liver; inhibited by Fumarate; cofactor Mn2+; rate law Noncompetitive inhibition; pH 7.8, 25 °C; concentration(Mn2+) 0.002 M, Ki(Fumarate) 0.00232 ± 0.000101 M, concentration(Isocitrate) 0 to 0.0015 M, concentration(NADP+) 0 to 0.0003 M
Rattus rattus: isocitrate dehydrogenase (NADP+) (EC 1.1.1.42), Idh2 (P56574). Source: Regulation of 2-oxoglutarate metabolism in rat liver by NADP-isocitrate dehydrogenase and aspartate aminotransferase (PMID 16489927).
  NADP+ + Isocitrate => CO2 + NADPH + H+ + 2-Oxoglutarate; tissue liver; cofactor Mn2+; pH 7.8, 25 °C; concentration(Isocitrate) 0 to 0.0015 M, concentration(Mn2+) 0.002 M, Km(Isocitrate) 7e-05 ± 2e-06 M, concentration(NADP+) 0.0003 M
  Isocitrate + NADP+ => NADPH + CO2 + 2-Oxoglutarate + H+; tissue liver; cofactor Mn2+; pH 7.8, 25 °C; concentration(NADP+) 0.0003 M, concentration(Mn2+) 0 to 0.002 M, concentration(Isocitrate) 0.0015 M, Km(Mn2+) 0.00027 ± 1.2e-05 M
  Isocitrate + NADP+ => NADPH + H+ + CO2 + 2-Oxoglutarate; tissue liver; cofactor Mg2+; pH 7.8, 25 °C; concentration(Isocitrate) 0.0015 M, concentration(NADP+) 0.0003 M, concentration(Mg2+) 0 to 0.002 M, Km(Mg2+) 0.00033 ± 1.5e-05 M
  Isocitrate + NADP+ => H+ + NADPH + CO2 + 2-Oxoglutarate; tissue liver; cofactor Mn2+; pH 7.8, 25 °C; concentration(Isocitrate) 0.0015 M, Km(NADP+) 6e-05 ± 2e-06 M, concentration(NADP+) 0 to 0.0003 M, concentration(Mn2+) 0.002 M
  NADP+ + Isocitrate => 2-Oxoglutarate + NADPH + CO2 + H+; tissue liver; inhibited by L-Glutamine; cofactor Mn2+; rate law Noncompetitive inhibition; pH 7.8, 25 °C; concentration(NADP+) 0 to 0.0003 M, Ki(L-Glutamine) 0.00064 ± 2e-05 M, concentration(Mn2+) 0.002 M, concentration(Isocitrate) 0 to 0.0015 M
  Isocitrate + NADP+ => H+ + NADPH + 2-Oxoglutarate + CO2; tissue liver; cofactor Mn2+; rate law Competitive product inhibition; pH 7.8, 25 °C; concentration(Mn2+) 0.002 M, concentration(Isocitrate) 0 to 0.0015 M, concentration(NADP+) 0 to 0.0003 M, Ki(2-Oxoglutarate) 0.00038 ± 1.1e-05 M
  NADP+ + Isocitrate => NADPH + CO2 + H+ + 2-Oxoglutarate; tissue liver; inhibited by Succinate; cofactor Mn2+; rate law Competitive inhibition; pH 7.8, 25 °C; concentration(Isocitrate) 0 to 0.0015 M, Ki(Succinate) 0.00056 ± 2.5e-05 M, concentration(NADP+) 0 to 0.0003 M, concentration(Mn2+) 0.002 M
  Isocitrate + NADP+ => 2-Oxoglutarate + NADPH + CO2 + H+; tissue liver; inhibited by Oxaloacetate; cofactor Mn2+; rate law Competitive inhibition; pH 7.8, 25 °C; concentration(NADP+) 0 to 0.0003 M, concentration(Mn2+) 0.002 M, concentration(Isocitrate) 0 to 0.0015 M, Ki(Oxaloacetate) 0.0015 ± 7e-05 M
  Isocitrate + NADP+ => H+ + NADPH + 2-Oxoglutarate + CO2; tissue liver; inhibited by Citrate; cofactor Mn2+; rate law Competitive inhibition; pH 7.8, 25 °C; concentration(Mn2+) 0.002 M, concentration(Isocitrate) 0 to 0.0015 M, concentration(NADP+) 0 to 0.0003 M, Ki(Citrate) 0.0014 ± 5.5e-05 M
  NADP+ + Isocitrate => 2-Oxoglutarate + NADPH + CO2 + H+; tissue liver; inhibited by cis-Aconitate; cofactor Mn2+; rate law Competitive inhibition; pH 7.8, 25 °C; concentration(NADP+) 0 to 0.0003 M, concentration(Mn2+) 0.002 M, concentration(Isocitrate) 0 to 0.0015 M, Ki(cis-Aconitate) 0.00163 ± 7.1e-05 M
  Isocitrate + NADP+ => H+ + CO2 + NADPH + 2-Oxoglutarate; tissue liver; inhibited by trans-Aconitate; cofactor Mn2+; rate law Competitive inhibition; pH 7.8, 25 °C; concentration(NADP+) 0 to 0.0003 M, concentration(Isocitrate) 0 to 0.0015 M, Ki(trans-Aconitate) 0.0019 ± 8.5e-05 M, concentration(Mn2+) 0.002 M
Rhodomicrobium vannielii: isocitrate dehydrogenase (NADP+) (EC 1.1.1.42), Rvan_1989 (E3I1D3). Source: Purification and characterization of a monomeric isocitrate dehydrogenase with dual coenzyme specificity from the photosynthetic bacterium Rhodomicrobium vannielii (PMID 1935983).
  Isocitrate + NADP+ => 2-Oxoglutarate + H+ + NADPH + CO2; cofactor Mn2+; pH 8, 30 °C; concentration(NADP+) 0.0005 M, concentration(Mn2+) 0.002 M, kcat/Km(NADP+) 1.635e+07 M^-1 s^-1, Vmax 0.000545 mol s^-1 g^-1, Km(NADP+) 2.5e-06 M, kcat 40.88 s^-1, concentration(Isocitrate) 0.0005 M, Km(Isocitrate) 3.3e-06 M
  NADP+ + Isocitrate => CO2 + 2-Oxoglutarate + H+ + NADPH; inhibited by ATP; cofactor Mn2+; rate law Competitive inhibition; pH 8, 30 °C; Ki(ATP) 0.0044 M, concentration(Mn2+) 0.005 M, concentration(Isocitrate) 0.0005 M, concentration(NADP+) 0 to 0.0005 M
  NADP+ + Isocitrate => 2-Oxoglutarate + CO2 + NADPH + H+; inhibited by Oxaloacetate; cofactor Mn2+; rate law Uncompetitive inhibition; pH 8, 30 °C; concentration(Isocitrate) 0.0005 M, Ki(Oxaloacetate) 6.1e-05 M, concentration(NADP+) 0 to 0.0005 M, concentration(Mn2+) 0.002 M
  Isocitrate + NADP+ => H+ + 2-Oxoglutarate + NADPH + CO2; inhibited by Oxaloacetate; cofactor Mn2+; rate law Noncompetitive inhibition; pH 8, 30 °C; concentration(Mn2+) 0.002 M, Ki(Oxaloacetate) 6e-06 M, concentration(NADP+) 0.0005 M, Ki(Oxaloacetate) 4.9e-05 M, concentration(Isocitrate) 0 to 0.0005 M
Saccharomyces cerevisiae: isocitrate dehydrogenase (NADP+) (EC 1.1.1.42).
  NADP+ + Isocitrate => 2-Oxoglutarate + H+ + NADPH + CO2; pH 7.75; concentration(2-Oxoglutarate) 0 to 0.008 M, concentration(NADP+) 0.0005 M, Vmax 0.001087 ± 0.000295 mol s^-1 g^-1, Ki(2-Oxoglutarate) 0.0036 M, concentration(Isocitrate) 1e-06 to 0.01 M, Km(Isocitrate) 3e-05 M
  NADPH + CO2 + 2-Oxoglutarate + H+ => NADP+ + Isocitrate; pH 6.5; concentration(CO2) 0.0545 M, concentration(2-Oxoglutarate) 0.0025 M, Km(NADPH) 4e-05 ± 1e-05 M, concentration(NADPH) 1e-06 to 0.00025 M, Vmax 8.667e-05 ± 6.667e-06 mol s^-1 g^-1
  Isocitrate + NADP+ => CO2 + NADPH + H+ + 2-Oxoglutarate; pH 7.75; Km(NADP+) 3e-05 M, concentration(Isocitrate) 0.005 M
  NADP+ + Isocitrate => H+ + 2-Oxoglutarate + NADPH + CO2; pH 7.75; Km(Isocitrate) 3e-05 M, concentration(NADP+) 0.0005 M
  CO2 + 2-Oxoglutarate + H+ + NADPH => NADP+ + Isocitrate; pH 7.75; Km(2-Oxoglutarate) 0.00192 M
  2-Oxoglutarate + H+ + NADPH + CO2 => Isocitrate + NADP+; pH 7.75; Km(NADPH) 1e-05 M
  NADP+ + Isocitrate => NADPH + CO2 + H+ + 2-Oxoglutarate; pH 7.75; Km(NADP+) 2e-05 M, concentration(Isocitrate) 0.005 M
  H+ + 2-Oxoglutarate + NADPH + CO2 => Isocitrate + NADP+; pH 7.75; Km(2-Oxoglutarate) 0.0002 M
  Isocitrate + NADP+ => NADPH + 2-Oxoglutarate + CO2 + H+; recombinant; Km(Isocitrate) 5e-05 M
  Isocitrate + NADP+ => 2-Oxoglutarate + NADPH + H+ + CO2; recombinant; Km(NADP+) 2e-05 M
  NADP+ + Isocitrate => 2-Oxoglutarate + CO2 + NADPH + H+; recombinant; pH 8, 25 °C; Km(NADP+) 1.74e-05 ± 2.01e-06 M, Km(Isocitrate) 1.05e-05 ± 1.2e-06 M, concentration(Isocitrate) 0.001 M, concentration(NADP+) 0.0005 M, kcat/Km(Isocitrate) 2.5e+06 M^-1 s^-1, kcat 26.3 ± 0.09 s^-1, concentration(Mg2+) 0.002 M, specific enz. activity 0.000285 ± 2.667e-05 mol s^-1 g^-1
Saccharomyces cerevisiae: isocitrate dehydrogenase (NADP+) (EC 1.1.1.42), IDP1 (P21954). Source: Kinetic properties and metabolic contributions of yeast mitochondrial and cytosolic NADP+ -specific isocitrate dehydrogenases (PMID 15574419).
  NADP+ + Isocitrate => 2-Oxoglutarate + NADPH + CO2 + H+; pH 7.75; Km(NADP+) 3e-05 M, concentration(Isocitrate) 0.005 M, Vmax 0.001082 ± 0.0003017 mol s^-1 g^-1, concentration(NADP+) 1e-06 to 0.00025 M
  2-Oxoglutarate + NADPH + H+ + CO2 => Isocitrate + NADP+; pH 6.5; concentration(NADPH) 0.00025 M, concentration(CO2) 0.0545 M, Vmax 0.0001083 ± 1.667e-05 mol s^-1 g^-1, Km(2-Oxoglutarate) 0.00192 ± 0.00039 M, concentration(2-Oxoglutarate) 1e-06 to 0.01 M
  2-Oxoglutarate + NADPH + H+ + CO2 => NADP+ + Isocitrate; pH 6.5; concentration(NADPH) 1e-06 to 0.00025 M, Km(NADPH) 1e-05 M, Vmax 4e-05 ± 8.333e-06 mol s^-1 g^-1, concentration(2-Oxoglutarate) 0.0025 M, concentration(CO2) 0.0545 M
Saccharomyces cerevisiae: isocitrate dehydrogenase (NADP+) (EC 1.1.1.42), IDP1 (P21954). Source: Single arginine mutation in two yeast isocitrate dehydrogenases: biochemical characterization and functional implication (PMID 25502799).
  NADP+ + Isocitrate => NADPH + CO2 + H+ + 2-Oxoglutarate; cofactor Mg2+
  Isocitrate + NADP+ => H+ + NADPH + 2-Oxoglutarate + CO2; cofactor Mg2+
  NADP+ + Isocitrate => H+ + NADPH + 2-Oxoglutarate + CO2; cofactor Mg2+
  values for wildtype IDH1 His6-tagged, pH 8.0, 25.0 °C: Km(NADP+) 1.74e-05 M, Km(Isocitrate) 1.05e-05 M, kcat(NADP+) 26.3 s^-1, kcat(Isocitrate) 26.3 s^-1, kcat/Km(Isocitrate) 2.5e+06 M^-1 s^-1
  values for mutant IDH1 R148H His6-tagged, pH 8.0, 25.0 °C: Km(Isocitrate) 2.48e-05 M, Km(NADP+) 3.56e-05 M, kcat(Isocitrate) 0.27 s^-1, kcat(NADP+) 0.27 s^-1, kcat/Km(Isocitrate) 1.1e+04 M^-1 s^-1
  values for mutant IDH1 R148A His6-tagged, pH 8.0, 25.0 °C: Km(NADP+) 2.57e-05 M, Km(Isocitrate) 0.002263 M, kcat(NADP+) 12.4 s^-1, kcat(Isocitrate) 12.4 s^-1, kcat/Km(Isocitrate) 5000 M^-1 s^-1
  values for mutant IDH1 R148E His6-tagged, pH 8.0, 25.0 °C: Km(Isocitrate) 0.001296 M, Km(NADP+) 2.32e-05 M, kcat(Isocitrate) 0.62 s^-1, kcat(NADP+) 0.62 s^-1, kcat/Km(Isocitrate) 500 M^-1 s^-1
Saccharomyces cerevisiae: isocitrate dehydrogenase (NADP+) (EC 1.1.1.42), IDP2 (P41939). Source: Influence of compartmental localization on the function of yeast NADP+-specific isocitrate dehydrogenases (PMID 15001388).
  Isocitrate + NADP+ => NADPH + H+ + 2-Oxoglutarate + CO2; rate law Hill Cooperativity; pH 7.75; concentration(NADP+) 0.0005 M, Hill coefficient(Isocitrate) 1.7, S_half(Isocitrate) 0.00022 M
  2-Oxoglutarate + CO2 + H+ + NADPH => Isocitrate + NADP+; pH 7.75; Km(NADPH) 4e-05 M
Saccharomyces cerevisiae: isocitrate dehydrogenase (NADP+) (EC 1.1.1.42), IDP2 (P41939). Source: Kinetic properties and metabolic contributions of yeast mitochondrial and cytosolic NADP+ -specific isocitrate dehydrogenases (PMID 15574419).
  NADP+ + Isocitrate => H+ + 2-Oxoglutarate + NADPH + CO2; pH 7.75; Vmax 0.002105 ± 0.0004233 mol s^-1 g^-1, concentration(2-Oxoglutarate) 0 to 0.008 M, Hill coefficient(Isocitrate) 1.7, concentration(NADP+) 0.0005 M, S_half(Isocitrate) 0.00022 ± 3e-05 M, Ki(2-Oxoglutarate) 0.002 M, concentration(Isocitrate) 1e-06 to 0.01 M
  NADP+ + Isocitrate => 2-Oxoglutarate + H+ + CO2 + NADPH; pH 7.75; Vmax 0.002177 ± 9.667e-05 mol s^-1 g^-1, concentration(NADP+) 1e-06 to 0.00025 M, Km(NADP+) 2e-05 M, concentration(Isocitrate) 0.005 M
  NADPH + CO2 + H+ + 2-Oxoglutarate => NADP+ + Isocitrate; pH 6.5; concentration(NADPH) 0.00025 M, Vmax 9.833e-05 ± 1.667e-06 mol s^-1 g^-1, Km(2-Oxoglutarate) 0.0002 ± 0.0001 M, concentration(CO2) 0.0545 M, concentration(2-Oxoglutarate) 1e-06 to 0.01 M
Streptococcus suis: isocitrate dehydrogenase (NADP+) (EC 1.1.1.42). Source: Enzymatic characterization of isocitrate dehydrogenase from an emerging zoonotic pathogen Streptococcus suis (PMID 21586311).
  NADP+ + Isocitrate => NADPH + CO2 + 2-Oxoglutarate + H+; cofactor Mg2+; recombinant; pH 7.5, 37 °C; concentration(NADP+) 0 to 0.005 M, concentration(Isocitrate) 0.0025 M, concentration(Mg2+) 0.002 M, Km(NADP+) 0.009527 M, kcat 14 s^-1, kcat/Km(NADP+) 1500 M^-1 s^-1
  NADP+ + Isocitrate => NADPH + CO2 + 2-Oxoglutarate + H+; cofactor Mn2+; recombinant; pH 7.5, 37 °C; kcat 19 s^-1, concentration(Mn2+) 0.002 M, concentration(Isocitrate) 0.0025 M, concentration(NADP+) 0 to 0.005 M, kcat/Km(NADP+) 2300 M^-1 s^-1, Km(NADP+) 0.008294 M
Streptomyces lividans: isocitrate dehydrogenase (NADP+) (EC 1.1.1.42).
  Isocitrate + NADP+ => CO2 + 2-Oxoglutarate + H+ + NADPH; recombinant; pH 8, 25 °C; concentration(Isocitrate) 0.0005 M, kcat 23.2 s^-1, concentration(NADP+) 0 to 0.0005 M, concentration(Mg2+) 0.002 M, kcat/Km(NADP+) 9.59e+06 M^-1 s^-1, Km(NADP+) 2.42e-06 M
  NADP+ + Isocitrate => H+ + CO2 + NADPH + 2-Oxoglutarate; recombinant; pH 8, 25 °C; Km(NADP+) 2.78e-06 M, concentration(Mn2+) 0.002 M, concentration(NADP+) 0 to 0.0005 M, kcat 27.6 s^-1, concentration(Isocitrate) 0.0005 M, kcat/Km(NADP+) 9.93e+06 M^-1 s^-1
Sulfolobus solfataricus: isocitrate dehydrogenase (NADP+) (EC 1.1.1.42). Source: Isocitrate dehydrogenases from Haloferax volcanii and Sulfolobus solfataricus: enzyme purification, characterisation and N-terminal sequence (PMID 8593959).
  NADP+ + Isocitrate => 2-Oxoglutarate + NADPH + H+ + CO2; pH 8, 55 °C; Vmax 0.003 ± 8.333e-05 mol s^-1 g^-1, Km(NADP+) 8.5e-05 ± 9e-06 M, concentration(NADP+) 0.0004 M, Km(Isocitrate) 9e-06 ± 2e-06 M, concentration(Isocitrate) 0.001 M
Sus scrofa: isocitrate dehydrogenase (NADP+) (EC 1.1.1.42).
  Isocitrate + NADP+ => CO2 + H+ + 2-Oxoglutarate + NADPH; rate law Michaelis-Menten; recombinant; pH 7.4, 25 °C; concentration(Isocitrate) 0.004 M, concentration(Mn2+) 1e-07 to 0.01 M, Km(Mn2+) 2.1e-07 ± 2e-08 M, concentration(NADP+) 0.0001 M
  Isocitrate + NADP+ => 2-Oxoglutarate + NADPH + H+ + CO2; rate law Michaelis-Menten; recombinant; pH 7.4, 25 °C; concentration(Isocitrate) 0.004 M, concentration(NADP+) 5e-06 to 0.0025 M, concentration(Mn2+) 0.002 M, Km(NADP+) 5e-06 ± 1.9e-07 M
  Isocitrate + NADP+ => H+ + 2-Oxoglutarate + CO2 + NADPH; rate law Michaelis-Menten; recombinant; pH 7.4, 25 °C; concentration(Isocitrate) 5e-06 to 0.02 M, concentration(NADP+) 0.0001 M, Vmax 0.00066 ± 1.367e-05 mol s^-1 g^-1, kcat/Km(Isocitrate) 5.12e+06 M^-1 s^-1, Km(Isocitrate) 6e-06 ± 4.3e-07 M, concentration(Mn2+) 0.002 M, kcat 30.7 ± 0.63 s^-1
Sus scrofa: isocitrate dehydrogenase (NADP+) (EC 1.1.1.42). Source: Purification and properties of NADP(+)-dependent isocitrate dehydrogenase from the corpus luteum (PMID 2354193).
  Isocitrate + NADP+ => NADPH + 2-Oxoglutarate + CO2 + H+; tissue corpus luteum; cofactor Mg2+; pH 8, 30 °C; Km(Isocitrate) 1.3e-05 M, specific enz. activity 0.0009634 katal g^-1, concentration(Mg2+) 0.003 M, Km(NADP+) 1.2e-05 M
Sus scrofa: isocitrate dehydrogenase (NADP+) (EC 1.1.1.42), IDH2 (P33198). Source: Evaluation by site-directed mutagenesis of aspartic acid residues in the metal site of pig heart NADP-dependent isocitrate dehydrogenase (PMID 10694384).
  Isocitrate + NADP+ => H+ + CO2 + NADPH + 2-Oxoglutarate; tissue heart; cofactor Mn2+; rate law Michaelis-Menten; recombinant; pH 7.4, 25 °C; concentration(Mn2+) 0 to 0.002 M, Vmax 0.0006833 mol s^-1 g^-1, concentration(NADP+) 0.0001 M, Km(Mn2+) 1.1e-06 ± 1.6e-07 M, concentration(Isocitrate) 0.004 M, kcat/Km(Mn2+) 2.8e-05 M^-1 s^-1
  Isocitrate + NADP+ => CO2 + H+ + NADPH + 2-Oxoglutarate; tissue heart; cofactor Mn2+; Vmax 0.00055 mol s^-1 g^-1, concentration(Mn2+) 0 to 0.002 M, Km(Mn2+) 5.6e-07 ± 4.4e-08 M, concentration(NADP+) 0.0001 M, kcat/Km(Mn2+) 4.4e-05 M^-1 s^-1, concentration(Isocitrate) 0.004 M
  NADP+ + Isocitrate => 2-Oxoglutarate + NADPH + H+ + CO2; tissue heart; cofactor Mn2+; concentration(NADP+) 0.0001 M, concentration(Mn2+) 0 to 0.002 M, Km(Mn2+) 1.3e-05 ± 7e-07 M, concentration(Isocitrate) 0.004 M
  NADP+ + Isocitrate => H+ + 2-Oxoglutarate + CO2 + NADPH; tissue heart; cofactor Mn2+; rate law Michaelis-Menten; recombinant; pH 7.4, 25 °C; concentration(NADP+) 0.0001 M, Km(Isocitrate) 4.3e-06 ± 2.3e-07 M, concentration(Mn2+) 0.002 M, Vmax 0.0006833 mol s^-1 g^-1, concentration(Isocitrate) 0 to 0.004 M, kcat/Km(Isocitrate) 7.2 M^-1 s^-1
  NADP+ + Isocitrate => CO2 + NADPH + H+ + 2-Oxoglutarate; tissue heart; cofactor Mn2+; concentration(Isocitrate) 0 to 0.004 M, Km(Isocitrate) 1.2e-05 ± 9.8e-07 M, concentration(NADP+) 0.0001 M, Vmax 3.333e-05 mol s^-1 g^-1, concentration(Mn2+) 0.002 M, kcat/Km(Isocitrate) 0.14 M^-1 s^-1
  Isocitrate + NADP+ => H+ + CO2 + 2-Oxoglutarate + NADPH; tissue heart; cofactor Mn2+; kcat/Km(Isocitrate) 0.0003 M^-1 s^-1, concentration(Mn2+) 0.002 M, concentration(NADP+) 0.0001 M, Vmax 6.5e-07 mol s^-1 g^-1, Km(Isocitrate) 0.000103 ± 1.3e-05 M, concentration(Isocitrate) 0 to 0.004 M
  Isocitrate + NADP+ => CO2 + NADPH + H+ + 2-Oxoglutarate; tissue heart; cofactor Mn2+; concentration(NADP+) 0.0001 M, Km(Isocitrate) 1.4e-06 ± 2.2e-07 M, Vmax 5e-07 mol s^-1 g^-1, kcat/Km(Isocitrate) 0.02 M^-1 s^-1, concentration(Mn2+) 0.002 M, concentration(Isocitrate) 0 to 0.004 M
  Isocitrate + NADP+ => CO2 + H+ + NADPH + 2-Oxoglutarate; tissue heart; cofactor Mn2+; rate law Michaelis-Menten; recombinant; pH 7.4, 25 °C; kcat/Km(NADP+) 3.7e-06 M^-1 s^-1, concentration(NADP+) 0 to 0.0001 M, Km(NADP+) 8.4e-06 ± 7.1e-07 M, concentration(Mn2+) 0.002 M, concentration(Isocitrate) 0.004 M, Vmax 0.0006833 mol s^-1 g^-1
  Isocitrate + NADP+ => 2-Oxoglutarate + NADPH + CO2 + H+; tissue heart; cofactor Mn2+; concentration(NADP+) 0 to 0.0001 M, concentration(Mn2+) 0.002 M, concentration(Isocitrate) 0.004 M, Km(NADP+) 9.8e-06 ± 2.1e-06 M, Vmax 0.00055 mol s^-1 g^-1, kcat/Km(NADP+) 2.6e-06 M^-1 s^-1
  Isocitrate + NADP+ => CO2 + H+ + NADPH + 2-Oxoglutarate; tissue heart; cofactor Mn2+; concentration(Isocitrate) 0.004 M, Km(NADP+) 1e-05 ± 1.3e-06 M, Vmax 3.333e-05 mol s^-1 g^-1, concentration(NADP+) 0 to 0.0001 M, concentration(Mn2+) 0.002 M, kcat/Km(NADP+) 1.6e-07 M^-1 s^-1
  Isocitrate + NADP+ => H+ + 2-Oxoglutarate + CO2 + NADPH; tissue heart; cofactor Mn2+; kcat/Km(NADP+) 1.3e-09 M^-1 s^-1, concentration(Mn2+) 0.002 M, Vmax 6.5e-07 mol s^-1 g^-1, concentration(Isocitrate) 0.004 M, Km(NADP+) 2.4e-05 ± 3.3e-06 M, concentration(NADP+) 0 to 0.0001 M
  NADP+ + Isocitrate => CO2 + 2-Oxoglutarate + H+ + NADPH; tissue heart; cofactor Mn2+; concentration(NADP+) 0 to 0.0001 M, kcat/Km(NADP+) 2.8e-09 M^-1 s^-1, concentration(Mn2+) 0.002 M, Vmax 5e-07 mol s^-1 g^-1, Km(NADP+) 1e-05 ± 6e-07 M, concentration(Isocitrate) 0.004 M
  NADP+ + Isocitrate => 2-Oxoglutarate + NADPH + CO2 + H+; tissue heart; cofactor Mn2+; rate law Michaelis-Menten; recombinant; pH 5, 25 °C; concentration(Isocitrate) 0.004 M, concentration(Mn2+) 0 to 0.002 M, Km(Mn2+) 4.3e-05 ± 2.1e-06 M, concentration(NADP+) 0.0001 M
  NADP+ + Isocitrate => NADPH + 2-Oxoglutarate + CO2 + H+; tissue heart; cofactor Mn2+; Vmax 6.5e-07 mol s^-1 g^-1, concentration(Isocitrate) 0.004 M, concentration(Mn2+) 0 to 0.002 M, Km(Mn2+) 0.00024 ± 1.9e-05 M, concentration(NADP+) 0.0001 M, kcat/Km(Mn2+) 1.3e-10 M^-1 s^-1
  Isocitrate + NADP+ => NADPH + H+ + CO2 + 2-Oxoglutarate; tissue heart; cofactor Mn2+; concentration(Mn2+) 0.002 M, concentration(Isocitrate) 0.004 M, concentration(NADP+) 0.0001 M, Vmax 5e-07 mol s^-1 g^-1
Sus scrofa: isocitrate dehydrogenase (NADP+) (EC 1.1.1.42), IDH2 (P33198). Source: Evaluation by mutagenesis of the roles of His309, His315, and His319 in the coenzyme site of pig heart NADP-dependent isocitrate dehydrogenase (PMID 11969425).
  NADP+ + Isocitrate => NADPH + H+ + CO2 + 2-Oxoglutarate; tissue heart; cofactor Mn2+; rate law Michaelis-Menten; recombinant; pH 7.4, 25 °C; Vmax 0.00063 ± 7.75e-05 mol s^-1 g^-1, concentration(Mn2+) 0.002 M, concentration(Isocitrate) 0.004 M, concentration(NADP+) 0 to 0.0001 M, Km(NADP+) 5.59e-06 ± 4.2e-07 M
  NADP+ + Isocitrate => 2-Oxoglutarate + CO2 + H+ + NADPH; tissue heart; cofactor Mn2+; Km(NADP+) 0.000218 ± 5.66e-06 M, concentration(Isocitrate) 0.004 M, Vmax 0.00027 ± 1.483e-05 mol s^-1 g^-1, concentration(Mn2+) 0.002 M, concentration(NADP+) 0 to 0.0001 M
  NADP+ + Isocitrate => NADPH + 2-Oxoglutarate + H+ + CO2; tissue heart; cofactor Mn2+; Vmax 0.000335 ± 2.5e-05 mol s^-1 g^-1, concentration(NADP+) 0 to 0.0001 M, concentration(Mn2+) 0.002 M, Km(NADP+) 5.13e-06 ± 4.2e-07 M, concentration(Isocitrate) 0.004 M
  Isocitrate + NADP+ => 2-Oxoglutarate + CO2 + NADPH + H+; tissue heart; cofactor Mn2+; rate law Michaelis-Menten; recombinant; pH 7.4, 25 °C; concentration(NADP+) 0.0001 M, Km(Mn2+) 3.3e-07 ± 2e-08 M, concentration(Isocitrate) 0.004 M, concentration(Mn2+) 0 to 0.002 M, Vmax 0.00063 ± 7.75e-05 mol s^-1 g^-1
  NADP+ + Isocitrate => NADPH + 2-Oxoglutarate + H+ + CO2; tissue heart; cofactor Mn2+; concentration(Mn2+) 0 to 0.002 M, Km(Mn2+) 3.9e-07 ± 1e-08 M, Vmax 0.000335 ± 2.5e-05 mol s^-1 g^-1, concentration(Isocitrate) 0.004 M, concentration(NADP+) 0.0001 M
  NADP+ + Isocitrate => NADPH + 2-Oxoglutarate + H+ + CO2; tissue heart; cofactor Mn2+; rate law Michaelis-Menten; recombinant; pH 7.4, 25 °C; concentration(NADP+) 0.001 M, concentration(Isocitrate) 0.004 M, Km(Mn2+) 2.6e-06 ± 3.1e-07 M, concentration(Mn2+) 0 to 0.002 M, Vmax 0.00063 ± 7.75e-05 mol s^-1 g^-1
  Isocitrate + NADP+ => NADPH + H+ + 2-Oxoglutarate + CO2; tissue heart; cofactor Mn2+; Km(Mn2+) 2.7e-06 ± 4.2e-07 M, Vmax 0.00027 ± 1.483e-05 mol s^-1 g^-1, concentration(Mn2+) 0 to 0.002 M, concentration(Isocitrate) 0.004 M, concentration(NADP+) 0.001 M
  NADP+ + Isocitrate => 2-Oxoglutarate + NADPH + H+ + CO2; tissue heart; cofactor Mn2+; rate law Michaelis-Menten; recombinant; pH 7.4, 25 °C; Km(Isocitrate) 8.37e-06 ± 9.6e-07 M, concentration(NADP+) 0.0001 M, concentration(Mn2+) 0.002 M, Vmax 0.00063 ± 7.75e-05 mol s^-1 g^-1, concentration(Isocitrate) 0 to 0.004 M
  Isocitrate + NADP+ => NADPH + H+ + 2-Oxoglutarate + CO2; tissue heart; cofactor Mn2+; concentration(NADP+) 0.0001 M, concentration(Mn2+) 0.002 M, concentration(Isocitrate) 0 to 0.004 M, Km(Isocitrate) 8.25e-06 ± 7.5e-07 M, Vmax 0.000335 ± 2.5e-05 mol s^-1 g^-1
  Isocitrate + NADP+ => NADPH + 2-Oxoglutarate + H+ + CO2; tissue heart; cofactor Mn2+; rate law Michaelis-Menten; recombinant; pH 7.4, 25 °C; concentration(NADP+) 0.001 M, concentration(Isocitrate) 0 to 0.004 M, concentration(Mn2+) 0.002 M, Vmax 0.00063 ± 7.75e-05 mol s^-1 g^-1, Km(Isocitrate) 8.83e-06 ± 6.2e-07 M
  NADP+ + Isocitrate => CO2 + NADPH + H+ + 2-Oxoglutarate; tissue heart; cofactor Mn2+; concentration(Isocitrate) 0 to 0.004 M, concentration(NADP+) 0.001 M, Km(Isocitrate) 8.67e-06 ± 6.2e-07 M, concentration(Mn2+) 0.002 M, Vmax 0.00027 ± 1.483e-05 mol s^-1 g^-1
  NADP+ + Isocitrate => CO2 + 2-Oxoglutarate + H+ + NADPH; tissue heart; cofactor Mn2+; pKa 5.52, Vmax 0.00063 ± 7.75e-05 mol s^-1 g^-1, pH 5 to 8, concentration(Isocitrate) 0.004 M, concentration(Mn2+) 0.002 M, concentration(NADP+) 0.0001 M
  Isocitrate + NADP+ => CO2 + 2-Oxoglutarate + NADPH + H+; tissue heart; cofactor Mn2+; concentration(Mn2+) 0.002 M, concentration(Isocitrate) 0.004 M, pH 5 to 8, Vmax 0.00027 ± 1.483e-05 mol s^-1 g^-1, pKa 5.49, concentration(NADP+) 0.001 M
  NADP+ + Isocitrate => NADPH + H+ + CO2 + 2-Oxoglutarate; tissue heart; cofactor Mn2+; pH 5 to 8, Vmax 0.000335 ± 2.5e-05 mol s^-1 g^-1, concentration(Isocitrate) 0.004 M, concentration(Mn2+) 0.002 M, pKa 5.54, concentration(NADP+) 0.0001 M